pathway: Fatty Acids, Lipids, and Isoprenoids

ModelSEED model template for microbial. Each reaction is followed by the functional roles that bring it into a model.

NADPH + H+ + 4-methyl-trans-hex-2-enoyl-ACP => NADP + 4-methyl-hexanoyl-ACP (rxn05362; conditional)
  requires: Enoyl-[acyl-carrier-protein] reductase [NADPH] (EC 1.3.1.10)
NADPH + H+ + 6-methyl-trans-oct-2-enoyl-ACP => NADP + 6-methyl-octanoyl-ACP (rxn05366; conditional)
  requires: Enoyl-[acyl-carrier-protein] reductase [NADPH] (EC 1.3.1.10)
NADPH + H+ + 8-methyl-trans-dec-2-enoyl-ACP => NADP + 8-methyl-decanoyl-ACP (rxn05370; conditional)
  requires: Enoyl-[acyl-carrier-protein] reductase [NADPH] (EC 1.3.1.10)
NADPH + H+ + 10-methyl-trans-dodec-2-enoyl-ACP => NADP + 10-methyl-dodecanoyl-ACP (rxn05374; conditional)
  requires: Enoyl-[acyl-carrier-protein] reductase [NADPH] (EC 1.3.1.10)
NADPH + H+ + 12-methyl-trans-tetra-dec-2-enoyl-ACP => NADP + 12-methyl-tetra-decanoyl-ACP (rxn05378; conditional)
  requires: Enoyl-[acyl-carrier-protein] reductase [NADPH] (EC 1.3.1.10)
NADPH + H+ + 14-methyl-trans-hexa-dec-2-enoyl-ACP => NADP + 14-methyl-hexa-decanoyl-ACP (rxn05382; conditional)
  requires: Enoyl-[acyl-carrier-protein] reductase [NADPH] (EC 1.3.1.10)
NADPH + H+ + 5-methyl-trans-hex-2-enoyl-ACP => NADP + 5-methyl-hexanoyl-ACP (rxn05387; conditional)
  requires: Enoyl-[acyl-carrier-protein] reductase [NADPH] (EC 1.3.1.10)
NADPH + H+ + 7-methyl-trans-oct-2-enoyl-ACP => NADP + 7-methyl-octanoyl-ACP (rxn05391; conditional)
  requires: Enoyl-[acyl-carrier-protein] reductase [NADPH] (EC 1.3.1.10)
NADPH + H+ + 9-methyl-trans-dec-2-enoyl-ACP => NADP + 9-methyl-decanoyl-ACP (rxn05395; conditional)
  requires: Enoyl-[acyl-carrier-protein] reductase [NADPH] (EC 1.3.1.10)
NADPH + H+ + 11-methyl-trans-dodec-2-enoyl-ACP => NADP + 11-methyl-dodecanoyl-ACP (rxn05399; conditional)
  requires: Enoyl-[acyl-carrier-protein] reductase [NADPH] (EC 1.3.1.10)
NADPH + H+ + 13-methyl-trans-tetra-dec-2-enoyl-ACP => NADP + 13-methyl-tetra-decanoyl-ACP (rxn05403; conditional)
  requires: Enoyl-[acyl-carrier-protein] reductase [NADPH] (EC 1.3.1.10)
NADPH + H+ + 15-methyl-trans-hexa-dec-2-enoyl-ACP => NADP + 15-methyl-hexa-decanoyl-ACP (rxn05407; conditional)
  requires: Enoyl-[acyl-carrier-protein] reductase [NADPH] (EC 1.3.1.10)
NADPH + H+ + 4-methyl-trans-pent-2-enoyl-ACP => NADP + 4-methyl-pentanoyl-ACP (rxn05412; conditional)
  requires: Enoyl-[acyl-carrier-protein] reductase [NADPH] (EC 1.3.1.10)
NADPH + H+ + 6-methyl-trans-hept-2-enoyl-ACP => NADP + 6-methyl-heptanoyl-ACP (rxn05416; conditional)
  requires: Enoyl-[acyl-carrier-protein] reductase [NADPH] (EC 1.3.1.10)
NADPH + H+ + 8-methyl-trans-non-2-enoyl-ACP => NADP + 8-methyl-nonanoyl-ACP (rxn05420; conditional)
  requires: Enoyl-[acyl-carrier-protein] reductase [NADPH] (EC 1.3.1.10)
NADPH + H+ + 10-methyl-trans-undec-2-enoyl-ACP => NADP + 10-methyl-undecanoyl-ACP (rxn05424; conditional)
  requires: Enoyl-[acyl-carrier-protein] reductase [NADPH] (EC 1.3.1.10)
NADPH + H+ + 12-methyl-trans-tridec-2-enoyl-ACP => NADP + 12-methyl-tridecanoyl-ACP (rxn05428; conditional)
  requires: Enoyl-[acyl-carrier-protein] reductase [NADPH] (EC 1.3.1.10)
NADPH + H+ + 14-methyl-trans-pentadec-2-enoyl-ACP => NADP + 14-methyl-pentadecanoyl-ACP (rxn05432; conditional)
  requires: Enoyl-[acyl-carrier-protein] reductase [NADPH] (EC 1.3.1.10)
NADH + H+ + 4-methyl-trans-hex-2-enoyl-ACP => NAD + 4-methyl-hexanoyl-ACP (rxn05433; conditional)
  requires: Enoyl-[acyl-carrier-protein] reductase [NADH] (EC 1.3.1.9)
NADH + H+ + 6-methyl-trans-oct-2-enoyl-ACP => NAD + 6-methyl-octanoyl-ACP (rxn05434; conditional)
  requires: Enoyl-[acyl-carrier-protein] reductase [NADH] (EC 1.3.1.9)
NADH + H+ + 8-methyl-trans-dec-2-enoyl-ACP => NAD + 8-methyl-decanoyl-ACP (rxn05435; conditional)
  requires: Enoyl-[acyl-carrier-protein] reductase [NADH] (EC 1.3.1.9)
NADH + H+ + 10-methyl-trans-dodec-2-enoyl-ACP => NAD + 10-methyl-dodecanoyl-ACP (rxn05436; conditional)
  requires: Enoyl-[acyl-carrier-protein] reductase [NADH] (EC 1.3.1.9)
NADH + H+ + 12-methyl-trans-tetra-dec-2-enoyl-ACP => NAD + 12-methyl-tetra-decanoyl-ACP (rxn05437; conditional)
  requires: Enoyl-[acyl-carrier-protein] reductase [NADH] (EC 1.3.1.9)
NADH + H+ + 14-methyl-trans-hexa-dec-2-enoyl-ACP => NAD + 14-methyl-hexa-decanoyl-ACP (rxn05438; conditional)
  requires: Enoyl-[acyl-carrier-protein] reductase [NADH] (EC 1.3.1.9)
NADH + H+ + 5-methyl-trans-hex-2-enoyl-ACP => NAD + 5-methyl-hexanoyl-ACP (rxn05439; conditional)
  requires: Enoyl-[acyl-carrier-protein] reductase [NADH] (EC 1.3.1.9)
NADH + H+ + 7-methyl-trans-oct-2-enoyl-ACP => NAD + 7-methyl-octanoyl-ACP (rxn05440; conditional)
  requires: Enoyl-[acyl-carrier-protein] reductase [NADH] (EC 1.3.1.9)
NADH + H+ + 9-methyl-trans-dec-2-enoyl-ACP => NAD + 9-methyl-decanoyl-ACP (rxn05441; conditional)
  requires: Enoyl-[acyl-carrier-protein] reductase [NADH] (EC 1.3.1.9)
NADH + H+ + 11-methyl-trans-dodec-2-enoyl-ACP => NAD + 11-methyl-dodecanoyl-ACP (rxn05442; conditional)
  requires: Enoyl-[acyl-carrier-protein] reductase [NADH] (EC 1.3.1.9)
NADH + H+ + 13-methyl-trans-tetra-dec-2-enoyl-ACP => NAD + 13-methyl-tetra-decanoyl-ACP (rxn05443; conditional)
  requires: Enoyl-[acyl-carrier-protein] reductase [NADH] (EC 1.3.1.9)
NADH + H+ + 15-methyl-trans-hexa-dec-2-enoyl-ACP => NAD + 15-methyl-hexa-decanoyl-ACP (rxn05444; conditional)
  requires: Enoyl-[acyl-carrier-protein] reductase [NADH] (EC 1.3.1.9)
NADH + H+ + 4-methyl-trans-pent-2-enoyl-ACP => NAD + 4-methyl-pentanoyl-ACP (rxn05445; conditional)
  requires: Enoyl-[acyl-carrier-protein] reductase [NADH] (EC 1.3.1.9)
NADH + H+ + 6-methyl-trans-hept-2-enoyl-ACP => NAD + 6-methyl-heptanoyl-ACP (rxn05446; conditional)
  requires: Enoyl-[acyl-carrier-protein] reductase [NADH] (EC 1.3.1.9)
NADH + H+ + 8-methyl-trans-non-2-enoyl-ACP => NAD + 8-methyl-nonanoyl-ACP (rxn05447; conditional)
  requires: Enoyl-[acyl-carrier-protein] reductase [NADH] (EC 1.3.1.9)
NADH + H+ + 10-methyl-trans-undec-2-enoyl-ACP => NAD + 10-methyl-undecanoyl-ACP (rxn05448; conditional)
  requires: Enoyl-[acyl-carrier-protein] reductase [NADH] (EC 1.3.1.9)
NADH + H+ + 12-methyl-trans-tridec-2-enoyl-ACP => NAD + 12-methyl-tridecanoyl-ACP (rxn05449; conditional)
  requires: Enoyl-[acyl-carrier-protein] reductase [NADH] (EC 1.3.1.9)
NADH + H+ + 14-methyl-trans-pentadec-2-enoyl-ACP => NAD + 14-methyl-pentadecanoyl-ACP (rxn05450; conditional)
  requires: Enoyl-[acyl-carrier-protein] reductase [NADH] (EC 1.3.1.9)
NADPH + H+ + trans-Octodec-2-enoyl-ACP => NADP + Octodecanoyl-ACP (rxn05463; conditional)
  requires: Enoyl-[acyl-carrier-protein] reductase [NADPH] (EC 1.3.1.10)
NADH + H+ + trans-Octodec-2-enoyl-ACP => NAD + Octodecanoyl-ACP (rxn05464; conditional)
  requires: Enoyl-[acyl-carrier-protein] reductase [NADH] (EC 1.3.1.9)
H2O + CDP-1,2-didodecanoylglycerol => CMP + H+ + 1,2-didodecanoyl-sn-glycerol 3-phosphate (rxn08199; conditional)
  requires: CDP-diacylglycerol pyrophosphatase (EC 3.6.1.26)
H2O + 1,2-didodecanoyl-sn-glycerol 3-phosphate <=> H+ + ddca + 2-dodecanoyl-sn-glycerol 3-phosphate (rxn09123; conditional)
  requires: Phospholipase A1 precursor (EC 3.1.1.32, EC 3.1.1.4)
H2O + CDP-1,2-ditetradecanoylglycerol => CMP + H+ + 1,2-ditetradecanoyl-sn-glycerol 3-phosphate (rxn08200; conditional)
  requires: CDP-diacylglycerol pyrophosphatase (EC 3.6.1.26)
H2O + 1,2-ditetradecanoyl-sn-glycerol 3-phosphate <=> H+ + Myristic acid + 2-tetradecanoyl-sn-glycerol 3-phosphate (rxn09124; conditional)
  requires: Phospholipase A1 precursor (EC 3.1.1.32, EC 3.1.1.4)
H+ [outside] + Myristic acid [outside] <=> H+ [inside] + Myristic acid [inside] (rxn10163; conditional)
  requires: Long-chain fatty acid transport protein
H2O + CDP-1,2-ditetradec-7-enoylglycerol => CMP + H+ + 1,2-ditetradec-7-enoyl-sn-glycerol 3-phosphate (rxn08201; conditional)
  requires: CDP-diacylglycerol pyrophosphatase (EC 3.6.1.26)
H2O + 1,2-ditetradec-7-enoyl-sn-glycerol 3-phosphate => H+ + tetradecenoate + 2-tetradec-7-enoyl-sn-glycerol 3-phosphate (rxn09125; conditional)
  requires: Phospholipase A1 precursor (EC 3.1.1.32, EC 3.1.1.4)
H2O + CDP-1,2-dihexadecanoylglycerol => CMP + H+ + 1,2-dihexadecanoyl-sn-glycerol 3-phosphate (rxn08202; conditional)
  requires: CDP-diacylglycerol pyrophosphatase (EC 3.6.1.26)
H2O + 1,2-dihexadecanoyl-sn-glycerol 3-phosphate <=> H+ + Palmitate + 2-hexadecanoyl-sn-glycerol 3-phosphate (rxn09126; conditional)
  requires: Phospholipase A1 precursor (EC 3.1.1.32, EC 3.1.1.4)
H+ [outside] + Palmitate [outside] <=> H+ [inside] + Palmitate [inside] (rxn10162; conditional)
  requires: Long-chain fatty acid transport protein
H2O + CDP-1,2-dihexadec-9-enoylglycerol => CMP + H+ + 1,2-dihexadec-9-enoyl-sn-glycerol 3-phosphate (rxn08203; conditional)
  requires: CDP-diacylglycerol pyrophosphatase (EC 3.6.1.26)
H2O + 1,2-dihexadec-9-enoyl-sn-glycerol 3-phosphate <=> H+ + hexadecenoate + 2-hexadec-9-enoyl-sn-glycerol 3-phosphate (rxn09127; conditional)
  requires: Phospholipase A1 precursor (EC 3.1.1.32, EC 3.1.1.4)
H2O + CDP-1,2-dioctadecanoylglycerol => CMP + H+ + 1,2-dioctadecanoyl-sn-glycerol 3-phosphate (rxn08204; conditional)
  requires: CDP-diacylglycerol pyrophosphatase (EC 3.6.1.26)
H2O + 1,2-dioctadecanoyl-sn-glycerol 3-phosphate <=> H+ + ocdca + 2-octadecanoyl-sn-glycerol 3-phosphate (rxn09128; conditional)
  requires: Phospholipase A1 precursor (EC 3.1.1.32, EC 3.1.1.4)
H+ [outside] + ocdca [outside] <=> H+ [inside] + ocdca [inside] (rxn10161; conditional)
  requires: Long-chain fatty acid transport protein
H2O + CDP-1,2-dioctadec-11-enoylglycerol => CMP + H+ + 1,2-dioctadec-11-enoyl-sn-glycerol 3-phosphate (rxn08205; conditional)
  requires: CDP-diacylglycerol pyrophosphatase (EC 3.6.1.26)
H2O + 1,2-dioctadec-11-enoyl-sn-glycerol 3-phosphate <=> H+ + octadecenoate + 2-octadec-11-enoyl-sn-glycerol 3-phosphate (rxn09129; conditional)
  requires: Phospholipase A1 precursor (EC 3.1.1.32, EC 3.1.1.4)
Carnitinyl-CoA <=> H2O + crotonobetainyl-CoA (rxn08258; conditional)
  requires: Carnitinyl-CoA dehydratase (EC 4.2.1.-)
ATP + 1,2-Diacyl-sn-glycerol didodecanoyl <=> ADP + 1,2-didodecanoyl-sn-glycerol 3-phosphate (rxn08294; conditional)
  requires: Diacylglycerol kinase (EC 2.7.1.107)
H2O + 1,2-didodecanoyl-sn-glycerol 3-phosphate <=> 2 H+ + ddca + 1-dodecanoyl-sn-glycerol 3-phosphate (rxn09144; conditional)
  requires: Phospholipase A1 precursor (EC 3.1.1.32, EC 3.1.1.4)
ATP + 1,2-Diacyl-sn-glycerol ditetradecanoyl <=> ADP + 1,2-ditetradecanoyl-sn-glycerol 3-phosphate (rxn08295; conditional)
  requires: Diacylglycerol kinase (EC 2.7.1.107)
H2O + 1,2-ditetradecanoyl-sn-glycerol 3-phosphate <=> 2 H+ + Myristic acid + 1-tetradecanoyl-sn-glycerol 3-phosphate (rxn09145; conditional)
  requires: Phospholipase A1 precursor (EC 3.1.1.32, EC 3.1.1.4)
ATP + 1,2-Diacyl-sn-glycerol ditetradec-7-enoyl <=> ADP + 1,2-ditetradec-7-enoyl-sn-glycerol 3-phosphate (rxn08296; conditional)
  requires: Diacylglycerol kinase (EC 2.7.1.107)
H2O + 1,2-ditetradec-7-enoyl-sn-glycerol 3-phosphate => H+ + tetradecenoate + 1-tetradec-7-enoyl-sn-glycerol 3-phosphate (rxn09146; conditional)
  requires: Phospholipase A1 precursor (EC 3.1.1.32, EC 3.1.1.4)
ATP + 1,2-Diacyl-sn-glycerol dihexadecanoyl <=> ADP + 1,2-dihexadecanoyl-sn-glycerol 3-phosphate (rxn08297; conditional)
  requires: Diacylglycerol kinase (EC 2.7.1.107)
H2O + 1,2-dihexadecanoyl-sn-glycerol 3-phosphate <=> H+ + Palmitate + 1-hexadecanoyl-sn-glycerol 3-phosphate (rxn09147; conditional)
  requires: Phospholipase A1 precursor (EC 3.1.1.32, EC 3.1.1.4)
ATP + 1,2-Diacyl-sn-glycerol dihexadec-9-enoyl <=> ADP + 1,2-dihexadec-9-enoyl-sn-glycerol 3-phosphate (rxn08298; conditional)
  requires: Diacylglycerol kinase (EC 2.7.1.107)
H2O + 1,2-dihexadec-9-enoyl-sn-glycerol 3-phosphate <=> H+ + hexadecenoate + 1-hexadec-9-enoyl-sn-glycerol 3-phosphate (rxn09148; conditional)
  requires: Phospholipase A1 precursor (EC 3.1.1.32, EC 3.1.1.4)
ATP + 1,2-Diacyl-sn-glycerol dioctadecanoyl <=> ADP + 1,2-dioctadecanoyl-sn-glycerol 3-phosphate (rxn08299; conditional)
  requires: Diacylglycerol kinase (EC 2.7.1.107)
H2O + 1,2-dioctadecanoyl-sn-glycerol 3-phosphate <=> 2 H+ + ocdca + 1-octadecanoyl-sn-glycerol 3-phosphate (rxn09149; conditional)
  requires: Phospholipase A1 precursor (EC 3.1.1.32, EC 3.1.1.4)
ATP + 1,2-Diacyl-sn-glycerol dioctadec-11-enoyl <=> ADP + 1,2-dioctadec-11-enoyl-sn-glycerol 3-phosphate (rxn08300; conditional)
  requires: Diacylglycerol kinase (EC 2.7.1.107)
H2O + 1,2-dioctadec-11-enoyl-sn-glycerol 3-phosphate <=> H+ + octadecenoate + 1-octadec-11-enoyl-sn-glycerol 3-phosphate (rxn09150; conditional)
  requires: Phospholipase A1 precursor (EC 3.1.1.32, EC 3.1.1.4)
H2O + Phosphatidylglycerophosphate didodecanoyl => Phosphate + H+ + Phosphatidylglycerol didodecanoyl (rxn09101; conditional)
  requires: Phosphatidylglycerophosphatase A (EC 3.1.3.27) OR Phosphatidylglycerophosphatase B (EC 3.1.3.27)
H2O + Phosphatidylglycerol didodecanoyl <=> H+ + ddca + 2-Acyl-sn-glycero-3-phosphoglycerol dodecanoyl (rxn09137; conditional)
  requires: Phospholipase A1 precursor (EC 3.1.1.32, EC 3.1.1.4)
H2O + Phosphatidylglycerophosphate ditetradecanoyl => Phosphate + H+ + Phosphatidylglycerol ditetradecanoyl (rxn09102; conditional)
  requires: Phosphatidylglycerophosphatase A (EC 3.1.3.27) OR Phosphatidylglycerophosphatase B (EC 3.1.3.27)
H2O + Phosphatidylglycerol ditetradecanoyl <=> H+ + Myristic acid + 2-Acyl-sn-glycero-3-phosphoglycerol tetradecanoyl (rxn09138; conditional)
  requires: Phospholipase A1 precursor (EC 3.1.1.32, EC 3.1.1.4)
H2O + Phosphatidylglycerophosphate ditetradec-7-enoyl => Phosphate + H+ + Phosphatidylglycerol ditetradec-7-enoyl (rxn09103; conditional)
  requires: Phosphatidylglycerophosphatase A (EC 3.1.3.27) OR Phosphatidylglycerophosphatase B (EC 3.1.3.27)
H2O + Phosphatidylglycerol ditetradec-7-enoyl => H+ + tetradecenoate + 2-Acyl-sn-glycero-3-phosphoglycerol tetradec-7-enoyl (rxn09139; conditional)
  requires: Phospholipase A1 precursor (EC 3.1.1.32, EC 3.1.1.4)
H2O + Phosphatidylglycerophosphate dihexadecanoyl => Phosphate + H+ + Phosphatidylglycerol dihexadecanoyl (rxn09104; conditional)
  requires: Phosphatidylglycerophosphatase A (EC 3.1.3.27) OR Phosphatidylglycerophosphatase B (EC 3.1.3.27)
H2O + Phosphatidylglycerol dihexadecanoyl <=> H+ + Palmitate + 2-Acyl-sn-glycero-3-phosphoglycerol hexadecanoyl (rxn09140; conditional)
  requires: Phospholipase A1 precursor (EC 3.1.1.32, EC 3.1.1.4)
H2O + Phosphatidylglycerophosphate dihexadec-9-enoyl => Phosphate + H+ + Phosphatidylglycerol dihexadec-9-enoyl (rxn09105; conditional)
  requires: Phosphatidylglycerophosphatase A (EC 3.1.3.27) OR Phosphatidylglycerophosphatase B (EC 3.1.3.27)
H2O + Phosphatidylglycerol dihexadec-9-enoyl <=> H+ + hexadecenoate + 2-Acyl-sn-glycero-3-phosphoglycerol hexadec-9-enoyl (rxn09141; conditional)
  requires: Phospholipase A1 precursor (EC 3.1.1.32, EC 3.1.1.4)
H2O + Phosphatidylglycerophosphate dioctadecanoyl => Phosphate + H+ + Phosphatidylglycerol dioctadecanoyl (rxn09106; conditional)
  requires: Phosphatidylglycerophosphatase A (EC 3.1.3.27) OR Phosphatidylglycerophosphatase B (EC 3.1.3.27)
H2O + Phosphatidylglycerol dioctadecanoyl <=> H+ + ocdca + 2-Acyl-sn-glycero-3-phosphoglycerol octadecanoyl (rxn09142; conditional)
  requires: Phospholipase A1 precursor (EC 3.1.1.32, EC 3.1.1.4)
H2O + Phosphatidylglycerophosphate dioctadec-11-enoyl => Phosphate + H+ + Phosphatidylglycerol dioctadec-11-enoyl (rxn09107; conditional)
  requires: Phosphatidylglycerophosphatase A (EC 3.1.3.27) OR Phosphatidylglycerophosphatase B (EC 3.1.3.27)
H2O + Phosphatidylglycerol dioctadec-11-enoyl <=> H+ + octadecenoate + 2-Acyl-sn-glycero-3-phosphoglycerol octadec-11-enoyl (rxn09143; conditional)
  requires: Phospholipase A1 precursor (EC 3.1.1.32, EC 3.1.1.4)
H2O + phosphatidylethanolamine didodecanoyl <=> H+ + ddca + 2-Acyl-sn-glycero-3-phosphoethanolamine dodecanoyl (rxn09130; conditional)
  requires: Phospholipase A1 precursor (EC 3.1.1.32, EC 3.1.1.4)
H2O + phosphatidylethanolamine ditetradecanoyl <=> H+ + Myristic acid + 2-Acyl-sn-glycero-3-phosphoethanolamine tetradecanoyl (rxn09131; conditional)
  requires: Phospholipase A1 precursor (EC 3.1.1.32, EC 3.1.1.4)
H2O + phosphatidylethanolamine ditetradec-7-enoyl => H+ + tetradecenoate + 2-Acyl-sn-glycero-3-phosphoethanolamine tetradec-7-enoyl (rxn09132; conditional)
  requires: Phospholipase A1 precursor (EC 3.1.1.32, EC 3.1.1.4)
H2O + phosphatidylethanolamine dihexadecanoyl <=> H+ + Palmitate + 2-Acyl-sn-glycero-3-phosphoethanolamine (n-C16:0) (rxn09133; conditional)
  requires: Phospholipase A1 precursor (EC 3.1.1.32, EC 3.1.1.4)
H2O + phosphatidylethanolamine dihexadec-9enoyl <=> H+ + hexadecenoate + 2-Acyl-sn-glycero-3-phosphoethanolamine hexadec-9-enoyl (rxn09134; conditional)
  requires: Phospholipase A1 precursor (EC 3.1.1.32, EC 3.1.1.4)
H2O + phosphatidylethanolamine dioctadecanoyl <=> H+ + ocdca + 2-Acyl-sn-glycero-3-phosphoethanolamine (n-C18:0) (rxn09135; conditional)
  requires: Phospholipase A1 precursor (EC 3.1.1.32, EC 3.1.1.4)
H2O + phosphatidylethanolamine dioctadec-11-enoyl <=> H+ + octadecenoate + 2-Acyl-sn-glycero-3-phosphoethanolamine octadec-11-enoyl (rxn09136; conditional)
  requires: Phospholipase A1 precursor (EC 3.1.1.32, EC 3.1.1.4)
H2O + phosphatidylethanolamine didodecanoyl <=> H+ + ddca + 1-Acyl-sn-glycero-3-phosphoethanolamine dodecanoyl (rxn09151; conditional)
  requires: Phospholipase A1 precursor (EC 3.1.1.32, EC 3.1.1.4)
H2O + phosphatidylethanolamine ditetradecanoyl <=> H+ + Myristic acid + 1-Acyl-sn-glycero-3-phosphoethanolamine tetradecanoyl (rxn09152; conditional)
  requires: Phospholipase A1 precursor (EC 3.1.1.32, EC 3.1.1.4)
H2O + phosphatidylethanolamine ditetradec-7-enoyl => H+ + tetradecenoate + 1-Acyl-sn-glycero-3-phosphoethanolamine tetradec-7-enoyl (rxn09153; conditional)
  requires: Phospholipase A1 precursor (EC 3.1.1.32, EC 3.1.1.4)
H2O + phosphatidylethanolamine dihexadecanoyl <=> H+ + Palmitate + 1-Acyl-sn-glycero-3-phosphoethanolamine hexadecanoyl (rxn09154; conditional)
  requires: Phospholipase A1 precursor (EC 3.1.1.32, EC 3.1.1.4)
H2O + phosphatidylethanolamine dihexadec-9enoyl <=> H+ + hexadecenoate + 1-Acyl-sn-glycero-3-phosphoethanolamine hexadec-9-enoyl (rxn09155; conditional)
  requires: Phospholipase A1 precursor (EC 3.1.1.32, EC 3.1.1.4)
H2O + phosphatidylethanolamine dioctadecanoyl <=> 3 H+ + ocdca + L-2-Lysophosphatidylethanolamine (rxn09156; conditional)
  requires: Phospholipase A1 precursor (EC 3.1.1.32, EC 3.1.1.4)
H2O + phosphatidylethanolamine dioctadec-11-enoyl <=> H+ + L-2-Lysophosphatidylethanolamine + octadecenoate (rxn09157; conditional)
  requires: Phospholipase A1 precursor (EC 3.1.1.32, EC 3.1.1.4)
ATP + 1,2-Diisoheptadecanoyl-sn-glycerol <=> ADP + 1,2-diisoheptadecanoyl-sn-glycerol 3-phosphate (rxn10253; conditional)
  requires: Diacylglycerol kinase (EC 2.7.1.107)
ATP + 1,2-Dianteisoheptadecanoyl-sn-glycerol <=> ADP + 1,2-dianteisoheptadecanoyl-sn-glycerol 3-phosphate (rxn10254; conditional)
  requires: Diacylglycerol kinase (EC 2.7.1.107)
ATP + 1,2-Diisotetradecanoyl-sn-glycerol <=> ADP + 1,2-diisotetradecanoyl-sn-glycerol 3-phosphate (rxn10255; conditional)
  requires: Diacylglycerol kinase (EC 2.7.1.107)
ATP + 1,2-Diisopentadecanoyl-sn-glycerol <=> ADP + 1,2-diisopentadecanoyl-sn-glycerol 3-phosphate (rxn10256; conditional)
  requires: Diacylglycerol kinase (EC 2.7.1.107)
ATP + 1,2-Dianteisopentadecanoyl-sn-glycerol <=> ADP + 1,2-dianteisopentadecanoyl-sn-glycerol 3-phosphate (rxn10257; conditional)
  requires: Diacylglycerol kinase (EC 2.7.1.107)
ATP + 1,2-Diisohexadecanoyl-sn-glycerol <=> ADP + 1,2-diisohexadecanoyl-sn-glycerol 3-phosphate (rxn10258; conditional)
  requires: Diacylglycerol kinase (EC 2.7.1.107)
H2O + Diisoheptadecanoylphosphatidylglycerophosphate => Phosphate + H+ + Diisoheptadecanoylphosphatidylglycerol (rxn10265; conditional)
  requires: Phosphatidylglycerophosphatase A (EC 3.1.3.27) OR Phosphatidylglycerophosphatase B (EC 3.1.3.27)
2 Diisoheptadecanoylphosphatidylglycerol <=> Glycerol + Isoheptadecanoylcardiolipin (B. subtilis) (rxn10337; conditional)
  requires: Cardiolipin synthetase (EC 2.7.8.-)
H2O + Dianteisoheptadecanoylphosphatidylglycerophosphate => Phosphate + H+ + Dianteisoheptadecanoylphosphatidylglycerol (rxn10266; conditional)
  requires: Phosphatidylglycerophosphatase A (EC 3.1.3.27) OR Phosphatidylglycerophosphatase B (EC 3.1.3.27)
2 Dianteisoheptadecanoylphosphatidylglycerol <=> Glycerol + Anteisoheptadecanoylcardiolipin (B. subtilis) (rxn10338; conditional)
  requires: Cardiolipin synthetase (EC 2.7.8.-)
H2O + Diisotetradecanoylphosphatidylglycerophosphate => Phosphate + H+ + Diisotetradecanoylphosphatidylglycerol (rxn10267; conditional)
  requires: Phosphatidylglycerophosphatase A (EC 3.1.3.27) OR Phosphatidylglycerophosphatase B (EC 3.1.3.27)
2 Diisotetradecanoylphosphatidylglycerol <=> Glycerol + Isotetradecanoylcardiolipin (B. subtilis) (rxn10339; conditional)
  requires: Cardiolipin synthetase (EC 2.7.8.-)
H2O + Diisopentadecanoylphosphatidylglycerophosphate => Phosphate + H+ + Diisopentadecanoylphosphatidylglycerol (rxn10268; conditional)
  requires: Phosphatidylglycerophosphatase A (EC 3.1.3.27) OR Phosphatidylglycerophosphatase B (EC 3.1.3.27)
2 Diisopentadecanoylphosphatidylglycerol <=> Glycerol + Isopentadecanoylcardiolipin (B. subtilis) (rxn10340; conditional)
  requires: Cardiolipin synthetase (EC 2.7.8.-)
H2O + Dianteisopentadecanoylphosphatidylglycerophosphate => Phosphate + H+ + Dianteisopentadecanoylphosphatidylglycerol (rxn10269; conditional)
  requires: Phosphatidylglycerophosphatase A (EC 3.1.3.27) OR Phosphatidylglycerophosphatase B (EC 3.1.3.27)
2 Dianteisopentadecanoylphosphatidylglycerol <=> Glycerol + Anteisopentadecanoylcardiolipin (B. subtilis) (rxn10341; conditional)
  requires: Cardiolipin synthetase (EC 2.7.8.-)
H2O + Diisohexadecanoylphosphatidylglycerophosphate => Phosphate + H+ + Diisohexadecanoylphosphatidylglycerol (rxn10270; conditional)
  requires: Phosphatidylglycerophosphatase A (EC 3.1.3.27) OR Phosphatidylglycerophosphatase B (EC 3.1.3.27)
2 Diisohexadecanoylphosphatidylglycerol <=> Glycerol + Isohexadecanoylcardiolipin (B. subtilis) (rxn10342; conditional)
  requires: Cardiolipin synthetase (EC 2.7.8.-)
Isopentenyldiphosphate + all-trans-Heptaprenyl diphosphate => PPi + Farnesylfarnesylgeraniol (rxn12008; conditional)
  requires: Octaprenyl diphosphate synthase (EC 2.5.1.90) OR Solanesyl diphosphate synthase (EC 2.5.1.11)
Isopentenyldiphosphate + Farnesylfarnesylgeraniol => PPi + Solanesyl diphosphate (rxn05028; conditional)
  requires: Solanesyl diphosphate synthase (EC 2.5.1.11)
H+ [outside] + Acetoacetate [outside] <=> H+ [inside] + Acetoacetate [inside] (rxn05484; conditional)
  requires: Short chain fatty acids transporter
H+ [outside] + Butyrate [outside] <=> H+ [inside] + Butyrate [inside] (rxn05683; conditional)
  requires: Short chain fatty acids transporter
H2O + Phosphatidylglycerol didodecanoyl <=> H+ + ddca + 1-Acyl-sn-glycero-3-phosphoglycerol dodecanoyl (rxn09158; conditional)
  requires: Phospholipase A1 precursor (EC 3.1.1.32, EC 3.1.1.4)
H2O + Phosphatidylglycerol ditetradecanoyl <=> H+ + Myristic acid + 1-Acyl-sn-glycero-3-phosphoglycerol tetradecanoyl (rxn09159; conditional)
  requires: Phospholipase A1 precursor (EC 3.1.1.32, EC 3.1.1.4)
H2O + Phosphatidylglycerol ditetradec-7-enoyl => H+ + tetradecenoate + 1-Acyl-sn-glycero-3-phosphoglycerol tetradec-7-enoyl (rxn09160; conditional)
  requires: Phospholipase A1 precursor (EC 3.1.1.32, EC 3.1.1.4)
H2O + Phosphatidylglycerol dihexadecanoyl <=> H+ + Palmitate + 1-Acyl-sn-glycero-3-phosphoglycerol hexadecanoyl (rxn09161; conditional)
  requires: Phospholipase A1 precursor (EC 3.1.1.32, EC 3.1.1.4)
H2O + Phosphatidylglycerol dihexadec-9-enoyl <=> H+ + hexadecenoate + 1-Acyl-sn-glycero-3-phosphoglycerol hexadec-9-enoyl (rxn09162; conditional)
  requires: Phospholipase A1 precursor (EC 3.1.1.32, EC 3.1.1.4)
H2O + Phosphatidylglycerol dioctadecanoyl <=> H+ + ocdca + 1-Acyl-sn-glycero-3-phosphoglycerol octadecanoyl (rxn09163; conditional)
  requires: Phospholipase A1 precursor (EC 3.1.1.32, EC 3.1.1.4)
H2O + Phosphatidylglycerol dioctadec-11-enoyl <=> H+ + octadecenoate + 1-Acyl-sn-glycero-3-phosphoglycerol octadec-11-enoyl (rxn09164; conditional)
  requires: Phospholipase A1 precursor (EC 3.1.1.32, EC 3.1.1.4)
2 Phosphatidylglycerol dihexadecanoyl <=> Glycerol + Palmitoylcardiolipin (B. subtilis) (rxn10334; conditional)
  requires: Cardiolipin synthetase (EC 2.7.8.-)
2 Phosphatidylglycerol ditetradecanoyl <=> Glycerol + Myristoylcardiolipin (B. subtilis) (rxn10335; conditional)
  requires: Cardiolipin synthetase (EC 2.7.8.-)
2 Phosphatidylglycerol dioctadecanoyl <=> Glycerol + Stearoylcardiolipin (B. subtilis) (rxn10336; conditional)
  requires: Cardiolipin synthetase (EC 2.7.8.-)
(R)-3-Hydroxybutanoate [outside] <=> (R)-3-Hydroxybutanoate [inside] (rxn12405; conditional)
  requires: D-beta-hydroxybutyrate permease